Systematic Construction of Kinetic Models from Genome-Scale Metabolic Networks
Systematic Construction of Kinetic Models from Genome-Scale Metabolic Networks. Natalie J. Stanford, et al. PLoS One. 2013;8(11):e79195. PMC3852239, F1

Letters and numbers in parentheses refer, respectively, to input data and to the stages of the workflow. (1) Geometric FBA is run, yielding a thermodynamically feasible, stationary flux distribution matching the flux data; (2) a sub-network of flux-carrying reactions is exported, (3) consistent values of all metabolite concentrations and equilibrium constants are determined, (4) kinetic constants appearing in the sub-network are balanced, (5) kinetic rate laws and associated kinetic constants are inserted into the model, and (6) the maximal reaction rates are adjusted to reproduce the steady-state fluxes calculated before. The laboratory data feeding into “Flux” can include quantitative metabolomic measurements of metabolites, and also dynamically calculated flux values for the network. The lower half of the diagram shows a cycle of experimentation and modelling: here the result of the MCA can be used to target which rate laws should be measured in vitro after measurement, this rate law can be substituted into the model, with a view to better fit the observed perturbation behaviour. All grey arrows refer to aspects of the workflow where additional data can be added in as knowledge increases. The pathway shown is a truncated version of the trehalose pathway. Abbreviations: T6P = trehalose 6-phosphate; aaT = - trehalase; Glu = Glucose; G6P = glucose 6-phosphate.
